Organism: Idiomarina loihiensis (strain ATCC BAA-735 / DSM 15497 / L2-TR)

Sub-pathway: L-serine from 3-phospho-D-glycerate
Step 2 of 3: Phosphoserine aminotransferase, gene serC (IL1359), UniProt Q5QZ48, EC 2.6.1.52
  O-phospho-L-serine + 2-oxoglutarate = 3-phosphooxypyruvate + L-glutamate [RHEA:14329]
  4-(phosphooxy)-L-threonine + 2-oxoglutarate = (R)-3-hydroxy-2-oxo-4-phosphooxybutanoate + L-glutamate [RHEA:16573]
  Cofactors: pyridoxal 5'-phosphate
  Location: Cytoplasm
  Evidence for the pathway: by sequence model
Step 3 of 3: Phosphoserine phosphatase, gene serB_2 (IL1876), UniProt Q5QXU4, EC 3.1.3.3
  O-phospho-L-serine + H2O = L-serine + phosphate [RHEA:21208] PMID:25848029
  O-phospho-D-serine + H2O = D-serine + phosphate [RHEA:24873] PMID:25848029
  Cofactors: Mg(2+)
  Evidence for the pathway: curator inference

Pathway: L-serine biosynthesis (amino-acid biosynthesis) in Idiomarina loihiensis (strain ATCC BAA-735 / DSM 15497 / L2-TR).
